MNXR121010: ethyl acetate acetohydrolase

Reaction: ethanol + H(+) + acetate = ethyl acetate + H2O
Mass and charge balanced.
EC numbers: 3.1.1.1 (carboxylesterase); 3.1.1.113 (ethyl acetate hydrolase); 3.1.1.2 (arylesterase); 3.1.1.M4

The same reaction in each source database:
- KEGG R12515 (ethyl acetate acetohydrolase): Ethyl acetate + H2O <=> Acetate + Ethanol
- MetaCyc RXN-17577: ethyl acetate + H2O => acetate + ethanol + H+
- Rhea 58148: ethyl acetate + H2O = ethanol + acetate + H(+)
- SABIO-RK 10565: H2O + Acetic ester = Ethanol + Acetate
- ModelSEED rxn40993: H2O + Ethyl acetate = Acetate + H+ + Ethanol
